Pathway figure: Proposed pathway for the hepatic synthesis of ‘NPC bile acids’
Paper: Identification of novel bile acids as biomarkers for the early diagnosis of Niemann‐Pick C disease. Francesca Mazzacuva, et al. FEBS Lett. 2016 Jun;590(11):1651-1662. PMC5089630, F2
Possible Homo sapiens genes, matched automatically to the figure's text: MAPT

Caption: Proposed pathway for the hepatic synthesis of ‘NPC bile acids’. Hepatic formation of NPCBA1, NPCBA1 analogues (left pathway) and NPCBA2 (right pathway). Endolysosomal accumulation of unesterified cholesterol, associated with cellular oxidative stress (A,B), leads to the production of oxysterol molecules (7‐oxocholesterol and cholestane‐3β,5α,6β‐triol). The keto group of the 7‐oxocholesterol can be reduced by 7‐oxosteroid reductase (C) forming 7β‐hydroxycholesterol which, upon further enzymatic modifications, can lead to the series of NPCBA1 (D) or, alternatively to the formation of a trihydroxycholenoic acid (E). In a similar way, NPCBA2 series can be produced, via enzymatic reactions (F), from cholestane‐3β,5α,6β‐triol.
